A KEGG ortholog group

Functional classification:
KEGG Orthology (KO) > Not Included in Pathway or Brite > Unclassified: metabolism > Enzymes with EC numbers
Enzymes > 2. Transferases > 2.4  Glycosyltransferases > 2.4.1  Hexosyltransferases > 2.4.1.230  this ortholog

Name of this ortholog: kojibiose phosphorylase
KEGG ortholog K10231
Symbol: kojP
EC: 2.4.1.230

Genes in model organisms:
Escherichia coli K-12 MG1655: ycjT

Cross-references:
COG: COG1554
GO: 0033831
CAZy: GH65

References:
Yamamoto T et al. Cloning and sequencing of kojibiose phosphorylase gene from Thermoanaerobacter brockii ATCC35047. J Biosci Bioeng 98:99-106 (2004) PMID:16233673
Mukherjee K et al. Discovery of a Kojibiose Phosphorylase in Escherichia coli K-12. Biochemistry 57:2857-2867 (2018) PMID:29684280
